MNXR194799: molybdenum cofactor guanylyltransferase

Reaction: MobA-M2 + TorD = Enzyme-ligand complex
Not balanced or not checked.
Compounds:
- MobA-M2 (MNXM1137200; sabiorkM:31440)
- TorD (MNXM1137205; sabiorkM:31445)
- Enzyme-ligand complex (MNXM162296; sabiorkM:29030)
EC numbers: 2.7.7.77 (molybdenum cofactor guanylyltransferase)

The same reaction in each source database:
- SABIO-RK 15339: MobA-M2 + TorD = Enzyme-ligand complex
